Novel function of MDA-9/Syntenin (SDCBP) as a regulator of survival and stemness in glioma stem cells
Novel function of MDA-9/Syntenin (SDCBP) as a regulator of survival and stemness in glioma stem cells. Sarmistha Talukdar, et al. Oncotarget. 2016 Aug 23;7(34):54102-54119. PMC5342330, Figure 9

MDA-9 regulates stem cell survival and pluripotency by regulating several molecular activities and promoting defined gene expression changes. The survival pathway is affected by the expression, degradation or activation of the constituents of the NOTCH1/C-Myc signaling pathway. Stemness is regulated by the STAT3/Nanog signaling pathway, which is likely regulated by p-p44/42 and IGF-R1. Ub = Ubiquitin, PDL = PDZ ligand, ICD = Intracellular domain, DLL1 = Delta-like protein 1, LNX1 = Ligand of numb protein 1, RBPJK = Recombining binding protein suppressor of hairless.

Candidate Homo sapiens genes, from OCR of the figure and alias matching: DLL1, LNX1, SRC, NUMB, NOTCH1, STAT3, SOX2, NANOG, IGF1R
